Mercuric Chloride
Dicentrarchus labrax, Comparative Toxicogenomics Database, MeSH D008627

Mercuric Chloride results in increased expression of mRNA:
- BAX, CAPN1, GSR, MT, SOD1 (PMID 26976014)

Mercuric Chloride results in decreased expression of mRNA:
- HSP70, PRDX1 (PMID 26976014)

Effects on cell and tissue processes:
- Mercuric Chloride results in increased positive regulation of cell death, in Erythrocytes, Cells, Cultured (PMID 26976014)
